Regulon: FatR regulon
Organism: Bacillus licheniformis DSM 13
Source: RegPrecise 3
Regulator type: Transcription factor
Regulation mode: repressor
Size: 2 genes in 1 operons
Method: comparative genomics reconstruction; positions are relative to the first gene's start codon
Biological process: Toxic fatty acid stress response
Effector: Oleate; Gamma-linolenic acid; Linoleate; Phytanate
Regulator family: TetR
Regulator locus tag: BLi02849
Regulog: FatR - Bacillales

Regulated operons:
- fatR-cypB. Site: GGAATGAACGTTCATTCC at -40 (score 7). Genes: fatR (BLi02849): Transcriptional regulator for cytochrome P450 102A3, TetR family; cypB (BLi02848): Cytochrome P450 CYP102A3.
